Organisms with evidence: Homo sapiens, Saccharomyces cerevisiae
Source: MetaCyc

Reaction steps:
1. 5-amino-1-(5-phospho-β-D-ribosyl)imidazole + CO2 <=> 5-amino-1-(5-phospho-D-ribosyl)imidazole-4-carboxylate + 2 H+ (EC 4.1.1.21)
   enzyme: phosphoribosylaminoimidazole carboxylase [Homo sapiens], encoded by PAICS (P22234); located in cytoplasm
   enzyme: phosphoribosylaminoimidazole carboxylase [Saccharomyces cerevisiae], encoded by ADE2 (YOR128C)
2. ATP + 5-amino-1-(5-phospho-D-ribosyl)imidazole-4-carboxylate + L-aspartate => H+ + ADP + phosphate + 5'-phosphoribosyl-4-(N-succinocarboxamide)-5-aminoimidazole (EC 6.3.2.6)
   enzyme: phosphoribosylaminoimidazole-succinocarboxamide synthase [Homo sapiens], encoded by PAICS (P22234); located in cytoplasm
   enzyme: phosphoribosylaminoimidazole-succinocarboxamide synthase [Escherichia coli], encoded by purC (b2476); inhibited by maleate (competitive), IMP (competitive); located in cytosol
   enzyme: phosphoribosylamidoimidazole-succinocarboxamide synthetase [Saccharomyces cerevisiae], encoded by ade1 (YAR015W); cofactors: Mg2+; inhibited by CTP, 5-amino-1-(5-phospho-D-ribosyl)imidazole-4-carboxamide (competitive), UTP, 5-amino-1-(5-phospho-β-D-ribosyl)imidazole (competitive)
3. 5'-phosphoribosyl-4-(N-succinocarboxamide)-5-aminoimidazole => fumarate + 5-amino-1-(5-phospho-D-ribosyl)imidazole-4-carboxamide (EC 4.3.2.2)
   enzyme: 5'-phosphoribosyl-4-(N-succinocarboxamide)-5-aminoimidazole lyase [Saccharomyces cerevisiae], encoded by ade13 (YLR359W)
   enzyme: 5'-phosphoribosyl-4-(N-succinocarboxamide)-5-aminoimidazole lyase [Escherichia coli], encoded by purB (b1131); located in cytosol
   enzyme: SAICAR lyase [Methanocaldococcus jannaschii], encoded by MJ0929
   enzyme: adenylosuccinate lyase [Homo sapiens], encoded by ADSL (P30566)
4. an N10-formyltetrahydrofolate + 5-amino-1-(5-phospho-D-ribosyl)imidazole-4-carboxamide <=> a tetrahydrofolate + 5-formamido-1-(5-phospho-D-ribosyl)-imidazole-4-carboxamide (EC 2.1.2.3)
   enzyme: phosphoribosylaminoimidazolecarboxamide formyltransferase [Saccharomyces cerevisiae], encoded by ADE17 (YMR120C), ADE16 (YLR028C)
   enzyme: aminoimidazole carboxamide ribonucleotide formyltransferase [Homo sapiens], encoded by ATIC (OK/SW-cl.86)
   enzyme: AICAR transformylase [Escherichia coli], encoded by purH (b4006); located in cytosol
5. 5-formamido-1-(5-phospho-D-ribosyl)-imidazole-4-carboxamide <=> IMP + H2O (EC 3.5.4.10)
   enzyme: inosine monophosphate cyclohydrolase [Saccharomyces cerevisiae], encoded by ADE16 (YLR028C), ADE17 (YMR120C)
   enzyme: inosine monophosphate cyclohydrolase [Methanocaldococcus jannaschii], encoded by purO (MJ0626)
   enzyme: IMP cyclohydrolase [Escherichia coli], encoded by purH (b4006); located in cytosol
   enzyme: IMP cyclohydrolase [Homo sapiens], encoded by ATIC (OK/SW-cl.86)

Genes (13): PAICS, ADE2, purC, ade1, ade13, purB, MJ0929, ADSL, ADE17, ATIC, ADE16, purH, purO

Pathway name: inosine-5'-phosphate biosynthesis II

Identifier: PWY-6124
Synonyms: IMP biosynthesis II
Pathway class: Inosine-5'-phosphate Biosynthesis
Part of: superpathway of purine nucleotides de novo biosynthesis I
Linked pathways: 5-amino-1-(5-phospho-β-D-ribosyl)imidazole -> 5-Aminoimidazole Ribonucleotide Biosynthesis
Expected taxonomic range: Eukaryota
Key reactions: phosphoribosylaminoimidazole carboxylase
References: PMID 9500840, 10877846, 9143321

Summary:
De novo biosynthesis of purines starts with the synthesis of IMP, which can be converted to all other purines.

In the bacterium Escherichia coli IMP is synthesized from 5-amino-1-(5-phospho-β-D-ribosyl)imidazole in 6 steps (see inosine-5'-phosphate biosynthesis I). In eukaryotes the pathway consists of only 5 steps. The difference is in the first two steps, which are replaced in eukaryotes with a single reaction.

The first 3 steps of this pathway are catalyzed in the yeast Saccharomyces cerevisiae by individual enzymes, while the last two steps are catalyzed by a single multifunctional enzyme|. Saccharomyces cerevisiae possesses two isozymes of the multifunctional enzyme, encoded by the ADE16 and ADE17 genes. While these isozymes are indistinguishable with respect to activity, cellular location and subunit structure, they do differ in expression levels, and Ade17 is the major isozyme, accounting for approximately 90% activity [PMID 10877846, 9143321].
